BirA regulon
Teredinibacter turnerae T7901, RegPrecise 3

Biological process: Biotin biosynthesis
Effector: Biotin
Regulator family: BirA
Regulator locus tag: TERTU_0866
Regulog: BirA - Oceanospirillales/Alteromonadales
Regulator type: Transcription factor
Regulation mode: repressor
Size: 5 genes in 2 operons
Method: comparative genomics reconstruction; positions are relative to the first gene's start codon

Regulated operons:
- bioB-bioF-bioHC-bioD. Site: TTGTAAACT-(15)-GGTTGACAA at -110 (score 8.7). Genes: bioB (TERTU_0490): Biotin synthase (EC 2.8.1.6); bioF (TERTU_0491): 8-amino-7-oxononanoate synthase; bioHC (TERTU_0492): Biotin synthesis protein BioH / Biotin synthesis protein BioC; bioD (TERTU_0493): Dethiobiotin synthetase (EC 6.3.3.3).
- COG1040. Site: TTGTCAACC-(15)-AGTTTACAA at -49 (score 8.7). Genes: COG1040 (TERTU_0489): Competence protein F homolog, phosphoribosyltransferase domain.
